MNXR146832: long-chain-alcohol:oxygen oxidoreductase

Reaction: 2 Long-chain aldehyde + 2 H2O = 2 Long-chain alcohol + O2
Not balanced or not checked.
Compounds:
- Long-chain aldehyde (MNXM726975; seedM:cpd11709), C3H5O*, charge 0, SMILES [*]CCC=O
- H2O (WATER; mnx:WATER), H2O, charge 0, SMILES [H]O[H]
- Long-chain alcohol (MNXM731262; seedM:cpd11650), CH3O*, charge 0, SMILES [*]C([H])([H])O[H]
- O2 (MNXM735438; chebi:15379), O2, charge 0, SMILES O=O
EC numbers: 1.1.3.20 (long-chain-alcohol oxidase)

The same reaction in each source database:
- ModelSEED rxn05761 (long-chain-alcohol:oxygen oxidoreductase; Long-chain-alcohol:oxygen oxidoreductase; R00041): O2 + 2 Long-chain alcohol = 2 H2O + 2 Long-chain aldehyde
